# 5-[[(4,7-Dihydroxy-2-oxo-2H-1-benzopyran-3-yl)amino]carbonyl]-4-methyl-1H-pyrrole-3-carboxylate + 3-Amino-4,7-dihydroxycoumarin + ATP + 2 S-Adenosyl-L-methionine <=> Coumermic acid + AMP + Diphosphate + 2 S-Adenosyl-L-homocysteine
KEGG reaction R06778

Equation
5-[[(4,7-Dihydroxy-2-oxo-2H-1-benzopyran-3-yl)amino]carbonyl]-4-methyl-1H-pyrrole-3-carboxylate + 3-Amino-4,7-dihydroxycoumarin + ATP + 2 S-Adenosyl-L-methionine <=> Coumermic acid + AMP + Diphosphate + 2 S-Adenosyl-L-homocysteine

Compounds
- ATP (C00002, C10H16N5O13P3)
- Diphosphate (C00013, H4P2O7)
- S-Adenosyl-L-methionine (C00019, C15H22N6O5S)
- AMP (C00020, C10H14N5O7P)
- S-Adenosyl-L-homocysteine (C00021, C14H20N6O5S)
- 3-Amino-4,7-dihydroxycoumarin (C12468, C9H7NO4)
- Coumermic acid (C12479, C27H21N3O10)
- 5-[[(4,7-Dihydroxy-2-oxo-2H-1-benzopyran-3-yl)amino]carbonyl]-4-methyl-1H-pyrrole-3-carboxylate (C20637, C16H12N2O7)

Substrate-product pairs
- S-Adenosyl-L-methionine / S-Adenosyl-L-homocysteine (RC00003)
- Coumermic acid / 5-[[(4,7-Dihydroxy-2-oxo-2H-1-benzopyran-3-yl)amino]carbonyl]-4-methyl-1H-pyrrole-3-carboxylate (RC03149)
- 3-Amino-4,7-dihydroxycoumarin / Coumermic acid (RC03150)

Pathways
- Novobiocin biosynthesis (map00401)
- Biosynthesis of secondary metabolites (map01110)

Orthologs
- 8-demethylnovobiocic acid C8-methyltransferase (novO, couO, K12705)
- 8-demethylnovobiocic acid synthase (novL, cloL, K12709)

Comment
- multi-step reaction
- ligase, CouL
- methyltransferase, CouO
